CTP biosynthesis via de novo pathway in Anaeromyxobacter sp. (strain K)

Class: Pyrimidine metabolism

Sub-pathway: CTP from UDP
Step 2 of 2: CTP synthase, gene pyrG (AnaeK_4305), UniProt B4UIT6, EC 6.3.4.2
  UTP + L-glutamine + ATP + H2O = CTP + L-glutamate + ADP + phosphate + 2 H(+) [RHEA:26426]
  L-glutamine + H2O = L-glutamate + NH4(+) [RHEA:15889]
  UTP + NH4(+) + ATP = CTP + ADP + phosphate + 2 H(+) [RHEA:16597]
  Regulation: Allosterically activated by GTP, when glutamine is the substrate; GTP has no effect on the reaction when ammonia is the substrate. The allosteric effector GTP functions by stabilizing the protein conformation that binds the tetrahedral intermediate(s) formed during glutamine hydrolysis. Inhibited by the product CTP, via allosteric rather than competitive inhibition.
  Function: Catalyzes the ATP-dependent amination of UTP to CTP with either L-glutamine or ammonia as the source of nitrogen. Regulates intracellular CTP levels through interactions with the four ribonucleotide triphosphates.
  Evidence for the pathway: by sequence model
